MNXR151802: haloacetate halidohydrolase

Reaction: glycolate + Halide = a 1,2-saturated fatty acid + H2O
Not balanced or not checked.
Compounds:
- glycolate (MNXM222; chebi:29805), C2H3O3, charge -1, SMILES O=C([O-])CO
- Halide (MNXM727917; keggC:C00462), H4*, charge 0, SMILES [H][*]([H])([H])[H]
- a 1,2-saturated fatty acid (MNXM729300; chebi:83955), C2H2O2*, charge -1, SMILES [*]CC(=O)[O-]
- H2O (WATER; mnx:WATER), H2O, charge 0, SMILES [H]O[H]
EC numbers: 3.8.1.3 (haloacetate dehalogenase)

The same reaction in each source database:
- KEGG R02336 (haloacetate halidohydrolase): Haloacetate + H2O <=> Glycolate + Halide
